clobutinol
Homo sapiens, Comparative Toxicogenomics Database, MeSH C017135

Clobutinol results in decreased activity of protein:
- KCNH2 (PMID 19034038)
